Diabetic Mononeuropathy
Organism: Homo sapiens
Source: DisGeNet, disease

Members (14):
1. CASP3, CAT, CHRM2, GRM5, HGF, INSR, LEPR, MME, MMP2, MMP9, NTF3, SGK1, TGFB1, TLR4